Ubr5 (MGI:MGI:1918040)
Organism: Mus musculus
Type: Gene Ontology causal activity model

Annotated activities:
- Ubr5 acts causally upstream of or within regulation of protein stability (input Rorc) [PMID 25470037]
- Ubr5 acts causally upstream of or within positive regulation of gene expression [PMID 18076571]
- Ubr5 acts causally upstream of or within negative regulation of interleukin-17 production (occurs in T-helper 17 cell) [PMID 25470037]
- Ubr5 has protein binding; input Rorc [PMID 25470037]
- Ubr5 has protein binding; input Otud5 [PMID 25470037]
Other statements:
- Ubr5 (located in perinuclear region of cytoplasm) [PMID 18076571]
- Ubr5 (part of protein-containing complex) [PMID 18076571]